Enzyme: monoprenyl isoflavone epoxidase
EC 1.14.99.34
Class: Oxidoreductases > Acting on paired donors, with incorporation or reduction of molecular oxygen > Miscellaneous
Systematic name: 7-O-methylluteone,NADPH:oxygen oxidoreductase
Also called: monoprenyl isoflavone monooxygenase; 7-O-methylluteone:O2 oxidoreductase; 7-O-methylluteone,NADPH:O2 oxidoreductase

## Reaction
  7-O-methylluteone + NADPH + H+ + O2 = dihydrofurano derivatives + NADP+ + H2O

## Reactions in KEGG
  7-O-Methylluteone + NADPH + H+ + Oxygen <=> Dihydrofurano derivative + NADP+ + H2O (R05741)

## Substrates
  7-O-methylluteone; NADPH; H+; O2

## Products
  dihydrofurano derivative; NADP+; H2O

## Comment
  A flavoprotein (FAD) with high specificity for monoprenyl isoflavone. The product of the prenyl epoxidation reaction contains an oxygen atom derived from O2, but not from H2O. It is slowly and non-enzymically converted into the corresponding dihydrofurano derivative. The enzyme in the fungus Botrytis cinerea is induced by the substrate analogue, 6-prenylnaringenin.

## History
  EC 1.14.99.34 created 2000

## References
  Tanaka M and Tahara S. FAD-dependent epoxidase as a key enzyme in fungal metabolism of prenylated flavonoids. Phytochemistry 46:433-439 (1997)
